7-Isopropyl-4-methyloxepan-2-one
KEGG compound C18066

Properties
  Formula: C10H18O2
  Exact mass: 170.1307
  Mol weight: 170.25

Reactions
  7-Isopropyl-4-methyloxepan-2-one + H2O <=> 6-Hydroxy-3,7-dimethyloctanoate (R08979, EC 3.1.1.83)

Classification
  Lipids > PR  Prenol lipids > PR01 Isoprenoids > PR0102 C10 isoprenoids (monoterpenes) > PR010209 Menthane monoterpenoids

Cross-references
  PubChem: 96024284
  ChEBI: 50243
  NIKKAJI: J182.248I
